MNXR146748: Cholesterol ester (from FULLR2) exchange

Reaction: Cholesterol ester [side 1] = Cholesterol ester [side 2]
Mass and charge balanced. Transport between compartments.
Compounds:
- Cholesterol ester (MNXM740184; biggM:xolest2_cho), C28H45O2*, charge 0, SMILES [*]C(=O)O[C@H]1CC[C@@]2(C)C(=CC[C@H]3[C@@H]4CC[C@H]([C@H](C)CCCC(C)C)[C@@]4(C)CC[C@@H]32)C1

The same reaction in each source database:
- BiGG EX_xolest2_cho_e (Cholesterol ester (from FULLR2) exchange): Cholesterol ester [model boundary] = Cholesterol ester [extracellular]
- BiGG XOLEST2te_cho (Cholesterol ester transporter): Cholesterol ester [cytosol] = Cholesterol ester [extracellular]
